MNXR163234: Urea transport via facilitate diffusion

Reaction: PMF (MNXM01) [side 1] + urea (MNXM117) [side 1] = PMF (MNXM01) [side 2] + urea (MNXM117) [side 2]
Mass and charge balanced. Transport between compartments.
Compounds:
- PMF (MNXM01; mnx:PMF), H, charge 1, SMILES [H+]
- urea (MNXM117; chebi:16199), CH4N2O, charge 0, SMILES [H]N([H])C(=O)N([H])[H]

The same reaction in each source database:
- BiGG UREAt_2 (Urea transport via facilitate diffusion): H+ [cytosol] + Urea CH4N2O [cytosol] = H+ [extracellular] + Urea CH4N2O [extracellular]
